Ortholog: mitotic interactor and substrate of PLK1
KEGG ortholog K27474
Symbol: MISP

Functional classification
KEGG Orthology (KO) > Brite Hierarchies > Protein families: genetic information processing > Chromosome and associated proteins
Chromosome and associated proteins > Eukaryotic type > Centromeric chromatin formation proteins > SAC (spindle assembly checkpoint) factors > Others

Genes in model organisms
Homo sapiens (human): MISP
Mus musculus (house mouse): Misp
Rattus norvegicus (rat): Misp
Danio rerio (zebrafish): misp

References
Zhu M et al. MISP is a novel Plk1 substrate required for proper spindle orientation and mitotic progression. J Cell Biol 200:773-87 (2013) PMID:23509069
